Pathway figure: Workflow adopted for GSA
Paper: Regulatory interactions maintaining self-renewal of human embryonic stem cells as revealed through a systems analysis of PI3K/AKT pathway. Shibin Mathew, et al. Bioinformatics. 2014 Aug 15;30(16):2334-2342. PMC4176056, F2

Caption: Workflow adopted for GSA. 105 MC samples of the parameter vector are generated within a specified range of the nominal values using a uniform distribution. The model output generated for each of the samples is subjected to RS-HDMR analysis as described in the main text and Supplementary Information
